Target: FGF10
Organism: Homo sapiens
Identifier: O15520
Protein name: Fibroblast growth factor 10

Regulation collected from pathway and interaction resources:
1. FGFR2 (Fibroblast growth factor receptor 2) acts on FGF10 [CellCall, CellPhoneDB, HINT, HPRD, Lit-BM-17, PhosphoPoint, SPIKE, Wang; PMID 12591959, 9582367, 10339576, 25241761, 17145710]
2. FGF9 (Fibroblast growth factor 9) activates FGF10 [SignaLink3; PMID 23331499, 8663044]
3. GATA3 (Trans-acting T-cell-specific transcription factor GATA-3) activates FGF10 [SPIKE; PMID 16806848]
4. SIX1 (Homeobox protein SIX1) activates FGF10 [SPIKE; PMID 12874121]
5. Signalling regulators without a cited paper, each inhibits FGF10: MAPK1, MAPK3, SRC, TLR4 [Wang]
6. TBX5 (T-box transcription factor TBX5) induces transcription of FGF10 [ExTRI, GEREDB, SIGNOR; PMID 12399308, 12490567, 12508227, 12810598, 18451335, 20950450]
7. GLI2 (Transcription activator GLI2) represses transcription of FGF10 [TFactS; PMID 12384550, 15328011]
8. ISL1 (Insulin gene enhancer protein ISL-1) induces transcription of FGF10 [ExTRI, Pavlidis2021, TRRUST, DoRothEA confidence D; PMID 22303449, 23093675]
9. NFKB1 complex represses transcription of FGF10 [ExTRI, NTNU.Curated; PMID 20861353, 23558680]
10. NFKB1+NFKB2 complex represses transcription of FGF10 [ExTRI, NTNU.Curated; PMID 20861353, 23558680]
11. NFKB1+REL complex represses transcription of FGF10 [ExTRI, NTNU.Curated; PMID 20861353, 23558680]
12. NFKB1+RELA complex represses transcription of FGF10 [ExTRI, NTNU.Curated; PMID 20861353, 23558680]
13. NFKB1+RELB complex represses transcription of FGF10 [ExTRI, NTNU.Curated; PMID 20861353, 23558680]
14. NFKB2 complex represses transcription of FGF10 [ExTRI, NTNU.Curated; PMID 20861353, 23558680]
15. NFKB2+REL complex represses transcription of FGF10 [ExTRI, NTNU.Curated; PMID 20861353, 23558680]
16. NFKB2+RELA complex represses transcription of FGF10 [ExTRI, NTNU.Curated; PMID 20861353, 23558680]
17. NFKB2+RELB complex represses transcription of FGF10 [ExTRI, NTNU.Curated; PMID 20861353, 23558680]
18. REL complex represses transcription of FGF10 [ExTRI, NTNU.Curated; PMID 20861353, 23558680]
19. RELA complex represses transcription of FGF10 [ExTRI, NTNU.Curated; PMID 20861353, 23558680]
20. RELA+RELB complex represses transcription of FGF10 [ExTRI, NTNU.Curated; PMID 20861353, 23558680]
21. RELB complex represses transcription of FGF10 [ExTRI, NTNU.Curated; PMID 20861353, 23558680]
22. REL+RELA complex represses transcription of FGF10 [ExTRI, NTNU.Curated; PMID 20861353, 23558680]
23. REL+RELB complex represses transcription of FGF10 [ExTRI, NTNU.Curated; PMID 20861353, 23558680]
24. E2F4 (Transcription factor E2F4) regulates transcription of FGF10 [HTRIdb; PMID 17531812]
25. ETV1 (ETS translocation variant 1) induces transcription of FGF10 [ExTRI, NTNU.Curated; PMID 25109552]
26. ETV4 (ETS translocation variant 4) represses transcription of FGF10 [ExTRI, NTNU.Curated; PMID 19410332]
27. EWSR1 (RNA-binding protein EWS) induces transcription of FGF10 [ExTRI, NTNU.Curated; PMID 25109552]
28. GATA4 (Transcription factor GATA-4) induces transcription of FGF10 [Pavlidis2021, TRRUST, DoRothEA confidence D; PMID 22303449]
29. PAX9 (Paired box protein Pax-9) induces transcription of FGF10 [ExTRI, NTNU.Curated; PMID 24173808]
30. PBX1 (Pre-B-cell leukemia transcription factor 1) induces transcription of FGF10 [Pavlidis2021; PMID 24591256]
31. RELA (Transcription factor p65) represses transcription of FGF10 [ExTRI, NTNU.Curated; PMID 23558680]
32. RUNX2 (Runt-related transcription factor 2) induces transcription of FGF10 [ExTRI, NTNU.Curated; PMID 22972545]
33. SP3 (Transcription factor Sp3) represses transcription of FGF10 [ExTRI, NTNU.Curated; PMID 23558680]
34. TBX20 (T-box transcription factor TBX20) induces transcription of FGF10 [TRRUST, DoRothEA confidence D; PMID 22303449]
35. TCF3 (Transcription factor E2-alpha) induces transcription of FGF10 [ExTRI, NTNU.Curated; PMID 22972545]
36. TWIST1 (Twist-related protein 1) induces transcription of FGF10 [NTNU.Curated; PMID 22972545]
37. hsa-miR-145 targets the mRNA of FGF10 [miRTarBase; PMID 31431501]

Intercellular roles and location: extracellular, intracellular, ligand, receptor, secreted
SignaLink pathways: Receptor tyrosine kinase